AKAP10 (A kinase (PRKA) anchor protein 10)
Signalling relations curated in SPIKE. Organism: Homo sapiens.

Interacts with: PDZK1 (IP) [PMID 16189514]; PRKAR2A (IP) [PMID 16189514]; PRKAR1A (IP) [PMID 16189514]